MIBiG BGC0001875: nargenicin A1

Organism: Nocardia arthritidis AUSMDU00012717 Unclassified. (NCBI taxon 12908)
Biosynthetic class: PKS, Type I
Locus: MN095516.1, positions 1-64883. Evidence linking the locus to the compound: Knock-out studies
Annotation: completeness complete, quality questionable.

Compounds
nargenicin A1: also called cp-47444, nargenicin; C28H37NO8, 515.6030 Da; class Macrocyclic polyketide; moieties pyrrole, ether bridge; SMILES C[C@@H]1/C=C(/[C@]23[C@@H](C[C@@H](C(=O)O[C@@H]1[C@@H](C)O)OC)C=C[C@@H]4[C@H]2[C@@H]([C@H]([C@H]([C@@H]4O3)OC(=O)C5=CC=CN5)C)O)\C; bioactivity: anti-Gram-positive at 0.25 µg/mL; database ids pubchem:6326334

Genes, in cluster order
narR (QHZ99318.1; 1186 aa, - strand): DNA polymerase III subunit alpha. predicted role: other
narE (QHZ99319.1; 267 aa, - strand): thioesterase. predicted role: biosynthetic, additional; domain order Thioesterase
narD (QHZ99320.1; 152 aa, - strand): putative cyclase
narC (QHZ99321.1; 3649 aa, - strand): polyketide synthaase. predicted role: biosynthetic; domain order PKS_Docking_Nterm - PKS_KS(Modular-KS) - PKS_AT - PKS_DH - PKS_KR - ACP - PKS_KS(Modular-KS) - PKS_AT - PKS_DH - PKS_KR - ACP - Thioesterase
narB (QHZ99322.1; 4735 aa, - strand): nargenicin biosynthesis PKS. predicted role: biosynthetic; domain order PKS_Docking_Nterm - PKS_KS(Modular-KS) - PKS_AT - PKS_KR - ACP - PKS_KS(Modular-KS) - PKS_AT - PKS_KR - PKS_PP - PKS_KS(Modular-KS) - PKS_AT - PKS_DH - PKS_KR - ACP - PKS_Docking_Cterm
narA (QHZ99323.1; 5947 aa, - strand): nargenicin PKS. predicted role: biosynthetic; domain order PKS_KS(Hybrid-KS) - PKS_AT - PKS_PP - PKS_KS(Modular-KS) - PKS_AT - PKS_KR - ACP - PKS_KS(Modular-KS) - PKS_AT - PKS_DH - PKS_KR - PKS_PP - PKS_KS(Modular-KS) - PKS_AT - PKS_DH - PKS_KR - ACP - PKS_Docking_Cterm
narF (QHZ99324.1; 348 aa, - strand): aldo/keto reductase. predicted role: biosynthetic, additional
narG (QHZ99325.1; 420 aa, + strand): cytochrome P450 monooxygenase. predicted role: biosynthetic, additional; domains p450
narH (QHZ99326.1; 421 aa, + strand): flavin utilizing monoxidase. predicted role: biosynthetic, additional
narI (QHZ99327.1; 323 aa, + strand): flavin utilizing monooxoidase. predicted role: biosynthetic, additional
narJ (QHZ99328.1; 273 aa, + strand): short chain dehydrogenase. predicted role: biosynthetic, additional; domain order PKS_KR
narK (QHZ99329.1; 278 aa, - strand): O-methyltransferase. predicted role: biosynthetic, additional; domain order oMT
narL (QHZ99330.1; 76 aa, - strand): ferredoxin. predicted role: other
narM (QHZ99331.1; 366 aa, - strand): cytochrome P450. predicted role: biosynthetic, additional; domains p450
narN (QHZ99332.1; 268 aa, + strand): Ether bridge forming dioxygenase. role: tailoring (shown by knock-out); domains PhyH
narO (QHZ99333.1; 308 aa, + strand): short chain dehydrogenase. predicted role: biosynthetic, additional; domain order PKS_KR
narP (QHZ99334.1; 283 aa, - strand): HTH-type transcriptional regulator. predicted role: regulatory
ngnN5 (QHZ99335.1; 91 aa, - strand): proline carrier protein
ngnN4 (QHZ99336.1; 498 aa, - strand): proline adenyltransferase. predicted role: biosynthetic, additional; domain order AMP-binding
ngnN3 (QHZ99337.1; 375 aa, - strand): prolyl carrier protein dehydrogenase. predicted role: biosynthetic, additional; domains Acyl-CoA_dh_N, Acyl-CoA_dh_M, Acyl-CoA_dh_1
ngnN2 (QHZ99338.1; 323 aa, + strand): keto-acyl ACP-synthase. predicted role: biosynthetic; domains ksIII

References: PMID 30677204, PMID 21927992, PMID 4008333, doi:10.1021/ja00532a036, PMID 26456734